# PAQR5, progestin and adipoQ receptor family member V (Homo sapiens)

Lipid-related gene in the LIPID MAPS Proteome Database (LMP001016). Gene ID 54852. UniProt Q9NXK6.

Synonyms: MPRG
Alternate names: membrane progestin receptor gamma; mPR gamma; progestin and adipoQ receptor family member 5
Map Location: 15q23
Function: Steroid membrane receptor. Binds progesterone. May be involved in oocyte maturation.
Similarity: Belongs to the ADIPOR family.
Subcellular Location: Membrane ; Multi-pass membrane protein .
Tissue Specificity: Expressed in the brain, lung, kidney, colon, adrenal and lung. {ECO
GO function: receptor activity (IBA); steroid binding (IEA)
GO process: multicellular organismal development (IEA); oogenesis (IEA)
GO component: integral component of membrane (IEA)
Domains: AdipoR/Haemolysin-III-related